gap junction alpha-3 protein
KEGG ortholog K07612
Symbol: GJA3, CX46

[Diseases]
* Cataract (H01202)

[Functional classification]
* KEGG Orthology (KO) > Brite Hierarchies > Protein families: signaling and cellular processes > Transporters
* Transporters > Other transporters > Pores ion channels

[Genes in model organisms]
* Homo sapiens (human): GJA3
* Mus musculus (house mouse): Gja3
* Rattus norvegicus (rat): Gja3
* Danio rerio (zebrafish): gja13.1, gja3, gja2, gja12.1, gja12.2, gja11, gja13.2

[Cross-references]
* GO: 0005243
* TC: 1.A.24.1.5

[References]
* Paul DL et al. Connexin46, a novel lens gap junction protein, induces voltage-gated currents in nonjunctional plasma membrane of Xenopus oocytes. J Cell Biol 115:1077-89 (1991) PMID:1659572
